EC 3.1.2.22: palmitoyl[protein] hydrolase (BRENDA) (part 1 of 3)
BRENDA pathways: lipid metabolism
KEGG pathways: Biosynthesis of unsaturated fatty acids; Fatty acid elongation
MetaCyc pathways: bacterial bioluminescence; cutin biosynthesis; oleate biosynthesis II (animals and fungi); sporopollenin precursors biosynthesis; stearate biosynthesis I (animals); stearate biosynthesis III (fungi); suberin monomers biosynthesis

Protein:
- Homo sapiens, Bos taurus, Rattus norvegicus, Mus musculus, Drosophila sp. (in: flies), Drosophila melanogaster [Cho 1998, Hellsten 1996, Vesa 1995, Verkruyse 1996, Camp 1995, Camp 1993, Slea 1996, Lu 1996, Michel 1997, Meng 1998, Lu 2002, Das 2001, Lehtovirta 2001, Waliany 2000, Salonen 2000, Salonen 2001, Suopanki 1999a, Suopanki 2002, Bellizzi 2000, Kohan 2005, Zhang 2005, Buff 2007, Bannan 2008, Kim 2008, Tardy 2009]
- further papers [Takano 2008, Macauley 2009, Lu 2010, Saja 2010, Chu-LaGraff 2010, Spinelli 2018, Shyng 2017, Dearborn 2016]
- 2 lysosomal enzyme forms PPT1 and PPT2; Homo sapiens [Calero 2003]
- PPT1; Mus musculus [Ahtiainen 2003]
- gene ppt; Rattus norvegicus [Suopanki 1999b]
- lysosomal enzyme forms PPT1; Homo sapiens [Lukacs 2003]
- mouse model of infantile neuronal ceroid lipofuscinosis; Mus musculus [Hu 2012]
- strain deleted for ppt-1, potentially provides a model system for the study of human infantile neuronal ceroid lipofuscinosis; Caenorhabditis elegans [Porter 2005]
- LYPLA1 (O75608); Homo sapiens [Hirano 2009]
- pdf1 (O59747) (cosmid; isozyme PPT1. gene pdf1); Schizosaccharomyces pombe [Cho 2004]
- Ppt1 (P45479); Rattus norvegicus [Liu 2014]
- PPT1 (P50897); Homo sapiens [Schriner 1996, Tardy 2009, Scifo 2015, Segal-Salto 2016]
- PPT1 (P50897) (precursor); Homo sapiens [Lyly 2007]
- PPT1 (Q5JZR0) (Miniature Dachshund); Canis lupus familiaris [Sanders 2010]
- Ppt1 (Q9W3C7); Drosophila melanogaster [Aby 2014]
- UL47h (Q88531); Mus musculus [Meyer 2017]

Reaction and mechanism:
- palmitoyl[protein] + H2O = palmitate + protein (specific for long-chain thioesters of fatty acids from S-acylated residues in proteins, palmitoyl cysteine and palmitoyl-CoA); Homo sapiens, Schizosaccharomyces pombe, Mus musculus, Rattus norvegicus [Lu 2002, Lukacs 2003, Cho 2004, Das 2001, Lehtovirta 2001, Waliany 2000, Salonen 2000, Ahtiainen 2003, Salonen 2001, Suopanki 1999a, Suopanki 2002, Suopanki 1999b]
- palmitoyl[protein] + H2O = palmitate + protein (specific for long-chain thioesters of fatty acids from S-acylated residues in proteins, palmitoyl cysteine and palmitoyl-CoA, catalytic triad consists of Ser115, His289, and Asp233); Homo sapiens [Bellizzi 2000]
- palmitoyl[protein] + H2O = palmitate + protein (specific for long-chain thioesters of fatty acids from S-acylated residues in proteins, palmitoyl cysteine and palmitoyl-CoA, catalytic triad of PPT2 consists of Ser111, His283, and Asp228, mechanism, both PPT1 and PPT2 have lipid-binding grooves leading away from the active site); Homo sapiens [Calero 2003]

Natural substrates and products:
- PPT1 deficiency causes progressive neurological disorder infantile neuronal ceroid lipofuscinosis, INCL; Homo sapiens [Calero 2003]
- PPT1 deficiency causes progressive neurological disorder infantile neuronal ceroid lipofuscinosis, only in neurons of the cerebral and cerbellar cortexes and retina not in other cell types, characterized by early loss of vision and massiv neuronal death; Mus musculus [Ahtiainen 2003]
- PPT1 deficiency causes, together with tripeptidyl peptidase 1 deficiency, progressive neurological disorder infantile neuronal ceroid lipofuscinosis, a group of at least 8 inherited, progressive encephalopathies that are characterized by lipofuscin-like inclusions in various tissues and have been classified as CNL1-CNL8; Homo sapiens [Lukacs 2003]
- PPT1 deficiency leads to abnormally low levels of soluble synaptic vesicle proteins like synaptobrevin 2 and SNAP25, that are known to undergo palmitoylation and are critical for fusion, exocytosis, recycling, and regeneration of fresh synaptic vesicles; Mus musculus, Homo sapiens [Kim 2008]
- PPT1 mutations cause severe neurodegenerative storage disorder, termed infantile Batten, in humans, Schizosaccharomyces pombe is a genetically tractable model for the sutdy of this disease due to evolutionary highly conserved gene and function; Schizosaccharomyces pombe [Cho 2004]
- Ppt1 modulates the activity of several pathways known to play a role in synaptic development either directly through its depalmitoylation activity or indirectly through effects on general endocytic mechanisms; Drosophila sp. (in: flies) [Buff 2007]
- altough the ppt-1 gene is not essential for the animals survival, its mutation results in a mild developmental and reproductive phenotype, affects the number and size of mitochondria and results in an abnormality in mitochondrial morphology; Caenorhabditis elegans [Porter 2005]
- defect in the palmitoyl-(protein) hydrolase gene causes a neurodegenerative disorder. Depalmitoylation of the still uncharacterized substrate(s) of the enzyme is critical for postnatal development or maintainance of cortical neurons; Homo sapiens [Hellsten 1996]
- depalmitoylation reaction, palmitoylation is the post-translational addition of a palmitate moiety to a cysteine residue through a covalent thioester bond; Drosophila melanogaster [Bannan 2008]
- enzyme deficiency causes infantile neuronal ceroid lipofuscinosis, the enzyme plays an important role in the development of the CNS; Rattus norvegicus [Suopanki 1999a]
- enzyme deficiency causes progressive neurological and granular osmiophilic deposits, GROD, and infantile neuronal ceroid lipofuscinosis; Homo sapiens [Waliany 2000]
- enzyme deficiency causes progressive neurological disorder infantile neuronal ceroid lipofuscinosis, INCL; Homo sapiens [Das 2001, Lehtovirta 2001, Salonen 2001]
- enzyme deficiency causes progressive neurological disorder infantile neuronal ceroid lipofuscinosis, INCL, a lysosomal storage disorder; Homo sapiens [Lu 2002]
- enzyme deficiency causes progressive neurological disorder infantile neuronal ceroid lipofuscinosis, INCL, molecular basis; Homo sapiens [Bellizzi 2000]
- enzyme deficiency causes the infantile form of neuronal ceroid lipofuscinosis INCL, a progressive encephalopathyof children; Homo sapiens [Salonen 2000]
- epileptic seizures in adult rats lead to progressive and remarkable increase in enzyme activity inlimbic areas of the brain, the enzyme may protect neurons from excitotoxicity and have a role in synaptic plasticity, enzyme deficiency causes progressive neurological disorder infantile neuronal ceroid lipofuscinosis, INCL; Rattus norvegicus [Suopanki 2002]
- in palmitoyl-protein thioesterase-1-knockout mice (that mimic human infantile neuronal ceroid lipofuscinosis) the endoplasmic reticulum in the brain cells is structurally abnormal. Palmitoyl-protein thioesterase-1 deficiency mediates the activation of the unfolded protein response and neuronal apoptosis in human infantile neuronal ceroid lipofuscinosis; Mus musculus [Zhang 2005]
- mutations in the enzyme protein cause the neurodegenerative disorder infantile neuronal ceroid lipofuscinosis; Homo sapiens [Lu 1996]
- no effect on palmitoylation of endothelial nitric oxide synthase; Bos taurus [Michel 1997]
- the enzyme has a role outside the lysosome in the brain and might be associated with synaptic functioning; Mus musculus [Lehtovirta 2001]
- the enzyme is essential for both development and maintenance of cortical neurons, enzyme deficiency causes severe neurodegenerative disorders by loss of cortical neurons; Rattus norvegicus [Suopanki 1999b]
- the enzyme is required for the efficient lysosomal degradation of thioesters derived from S-acylated proteins; Homo sapiens [Lu 1996]
- the most severe form of neuronal ceroid lipofuscinoses, infantile neuronal ceroid lipofuscinosis (INCL), is caused by mutations in the CLN1 gene, resulting in a deficiency of the lysosomal enzyme, palmitoyl protein thioesterase 1; Homo sapiens [Lyly 2007]
- palmitoyl-[protein] + H2O -> palmitate + protein; Homo sapiens, Mus musculus [Spinelli 2018, Scifo 2015, Shyng 2017, Meyer 2017, Dearborn 2016]
- palmitoyl-[protein] + H2O <=> palmitate + protein (palmitoylation plays critical roles in diverse biological functions, including membrane anchorage, vesicular transport, signal transduction and the maintenance of cellular architecture); Mus musculus, Homo sapiens [Kim 2008]

Substrates and products:
- enzyme assay development; Homo sapiens [Lukacs 2003]
- structural differences in the 2 enzyme fomrs PPT1 and PPT2, PPT2 does not hydrolyze substrates with bulky head groups; Homo sapiens [Calero 2003]
- 1-palmitoyl lysophosphatidylcholine + H2O -> glycerophosphocholine + palmitate; Homo sapiens [Hirano 2009]
- 4-methylumbelliferyl 6-deoxy-6-thiopalmitoyl-beta-D-glucopyranoside + H2O -> 4-methylumbelliferyl 6-deoxy-6-thio-beta-D-glucopyranoside + palmitate; Canis lupus familiaris [Sanders 2010]
- 4-methylumbelliferyl 6-S-palmitoyl-6-thio-beta-D-glucoside + H2O -> 4-methylumbelliferyl 6-thio-beta-D-glucoside + palmitate; Homo sapiens, Mus musculus, Drosophila sp. (in: flies) [Lukacs 2003, Calero 2003, Tardy 2009, Takano 2008, Lu 2010, Saja 2010]
- 4-methylumbelliferyl 6-S-palmitoyl-6-thio-beta-D-glucoside + H2O -> 4-methylumbelliferyl 6-thio-beta-D-glucoside + palmitate (4MU-6S-palm-beta-Glc); Drosophila melanogaster [Saja 2010]
- 4-methylumbelliferyl 6-S-palmitoyl-6-thio-beta-D-glucoside + H2O -> 4-methylumbelliferyl 6-thio-beta-D-glucoside + palmitate (artificial substrate); Schizosaccharomyces pombe, Mus musculus [Cho 2004, Ahtiainen 2003]
- 4-methylumbelliferyl 6-S-palmitoyl-6-thio-beta-D-glucoside + H2O -> palmitate + 4-methylumbelliferyl 6-thio-beta-D-glucoside; Homo sapiens, Mus musculus [Scifo 2015, Shyng 2017, Meyer 2017, Segal-Salto 2016]
- 5-bromo-4-chloro-3-indol-6-S-palmitoyl-6-thio-beta-D-glucoside + H2O -> palmitate + 5-bromo-4-chloro-3-indol-6-thio-beta-D-glucoside; Mus musculus [Dearborn 2016]
- myristoyl-CoA + H2O -> myristate + CoA; Homo sapiens [Meng 1998]
- palmitoyl-(alpha-subunit of the heterotrimeric G protein) + H2O -> palmitic acid + alpha-subunit of the heterotrimeric G protein; Bos taurus [Camp 1993]
- palmitoyl-[MfNACsa protein] + H2O <=> palmitate + MfNACsa protein (substrate of isoform APT1); Homo sapiens [Spinelli 2018]
- palmitoyl-[protein] + H2O -> palmitate + protein; Homo sapiens, Bos taurus, Rattus norvegicus, Mus musculus [Cho 1998, Vesa 1995, Schriner 1996, Verkruyse 1996, Camp 1995, Camp 1993, Slea 1996, Lu 1996, Michel 1997, Meng 1998, Lu 2002, Das 2001, Lehtovirta 2001, Waliany 2000, Salonen 2000, Salonen 2001, Suopanki 2002, Bellizzi 2000]
- palmitoyl-[protein] + H2O -> palmitate + protein (hydrolysis of long-chain fatty acids from S-acylated proteins and CoA); Rattus norvegicus [Suopanki 1999a, Suopanki 1999b]
- palmitoyl-[protein] + H2O -> palmitate + protein (various S-acylated proteins); Homo sapiens [Hellsten 1996]
- palmitoyl-CoA + H2O -> palmitate + CoA; Bos taurus, Homo sapiens [Camp 1993, Das 2001]
- palmitoyl-CoA + H2O -> palmitate + CoA (preferred substrate of PPT2); Homo sapiens [Calero 2003]
- palmitoyl-H-Ras + H2O -> palmitate + Ha-Ras; Homo sapiens [Verkruyse 1996, Meng 1998]
- palmitoyl-H-Ras + H2O -> palmitate + Ha-Ras (palmitate-labeled, histidine-tagged H-Ras); Bos taurus [Camp 1995]
- palmitoyl-H-Ras + H2O -> palmitate + Ha-Ras (the enzyme recognizes H-Ras as substrate only when H-Ras is in its native conformation); Bos taurus [Camp 1993]
- palmitoyl-peptide + H2O -> palmitate + peptide (residue 3 to 14 of RGS4 protein with palmitoyl group attached at Cys12 of RGS4 protein); Homo sapiens [Hirano 2009]
- palmitoyl[beta-D-thioglucoside] + H2O -> palmitate + 1-thio-beta-D-glucopyranose; Homo sapiens [Das 2001]
- palmitoylthio-beta-glucoside + H2O -> palmitate + thio-beta-glucoside; Homo sapiens [Das 2001]
- S-palmitoyl-N-acetyl-O-carboxymethyl-cysteine + H2O -> N-acetyl-O-carboxymethyl-cysteine + palmitate (enzyme form PPT1, not PPT2); Homo sapiens [Calero 2003]
- S-palmitoyl-N-acetylcysteamine + H2O -> N-acetylcysteamine + palmitate (enzyme form PPT1, not PPT2); Homo sapiens [Calero 2003]

Metals and ions:
- activity independent of Ca2+ and Mg2+; Homo sapiens [Hirano 2009]

Activators (+):
- Drosophila C-terminal Src kinase is an enhancer of the Ppt1 phenotype. Mutations in the fear of intimacy gene are also identified as enhancers. Mutations in zipper or mutations at the Drosophila IGF-II mRNA-binding protein locus enhance the degenerative phenotype. The tsg alleles tsg2 and tsg4 both enhance the rough eye phenotype produced by Ppt1 expression; Drosophila sp. (in: flies) [Saja 2010]

Inhibitors (-):
- dSmt3 mutations are the lone suppressor modifiers; Drosophila sp. (in: flies) [Saja 2010]
- no inhibition by EDTA; Homo sapiens [Lukacs 2003]
- 1-palmitoyl lysophosphatidylcholine (competitive inhibitor for acylprotein thioesterase activity); Homo sapiens [Hirano 2009]
- Chloroquine (inhibits the hydrolysis and leads to accumulation of lipid cysteine thioesters in the lysosomes of treated cells); Homo sapiens [Lu 2002]
- Didemnin B; Homo sapiens [Meng 1998]
- diethyl dicarbonate; Bos taurus [Camp 1993]
- dithiothreitol; Bos taurus [Camp 1995]
- KCl; Bos taurus [Camp 1993]
- leupeptin (inhibits the hydrolysis and leads to accumulation of lipid cysteine thioesters in the lysosomes of treated cells but has no direct inhibitory effect on the enzyme); Homo sapiens [Lu 2002]
- NaCl; Bos taurus [Camp 1993]
- palmitoyl-peptide (competitive inhibitor for lysophospholipase activity); Homo sapiens [Hirano 2009]
- Sodium vanadate (pdf1 mutant); Schizosaccharomyces pombe [Cho 2004]

Ki:
- 0.0222 mM for 1-palmitoyl lysophosphatidylcholine (for acylprotein thioesterase activity); Homo sapiens [Hirano 2009]
- 0.0323 mM for palmitoyl-peptide (for lysophospholipase activity); Homo sapiens [Hirano 2009]

KM:
- 0.00349 mM for palmitoyl-peptide; Homo sapiens [Hirano 2009]
- 0.01-0.02 mM for palmitoyl-H-Ras; Bos taurus [Camp 1993]
- 0.017 mM for palmitoyl-CoA; Bos taurus [Camp 1993]
- 0.0273 mM for 1-palmitoyl lysophosphatidylcholine; Homo sapiens [Hirano 2009]
- 0.039 mM for palmitoyl-CoA; Homo sapiens [Das 2001]
- 0.091 mM for myristoyl-CoA; Homo sapiens [Meng 1998]
- 0.227 mM for palmitoyl[beta-D-thioglucoside; Homo sapiens [Das 2001]

Specific activity:
- 0.0055 µmol/min/mg (substrate 4-methylumbelliferyl 6-deoxy-6-thiopalmitoyl-beta-D-glucopyranoside, cerebral cortex gray matter lysate, pH not specified in the publication, temperature not specified in the publication); Canis lupus familiaris [Sanders 2010]
- 0.067 µmol/min/mg; Bos taurus [Camp 1995]
- 1.62 µmol/min/mg (substrate 1-palmitoyl lysophosphatidylcholine); Homo sapiens [Hirano 2009]
- 1.72 µmol/min/mg (whole cell, wild-type enzyme, substrate palmitoyl-CoA); Homo sapiens [Das 2001]
- 27.3 µmol/min/mg (substrate palmitoyl-peptide); Homo sapiens [Hirano 2009]
- 7.49 µmol/min/mg (whole cell, wild-type enzyme, substrate S-palmitoyl-beta-glucoside); Homo sapiens [Das 2001]

Function:
- malfunction (Garland cells from Ppt1 loss-of-function mutants have defects in endocytic trafficking); Drosophila sp. (in: flies) [Saja 2010]
- malfunction (PPT1 deficient cells are partially resistant to tumor necrosis factor-induced cell death (57-75% cell viability versus 15-30% for control fibroblasts), tumor necrosis factor-initiated proteolytic cleavage of caspase-8, Bid and caspase-3, as well as cytochrome c release is strongly attenuated. Activation of p42/p44 mitogen-activated protein kinase and of transcription factor NF-kappaB by tumor necrosis factor, and induction of cell death by staurosporine or chemotherapeutic drugs in infantile neuronal ceroid lipofuscinosis cells are unaffected by PPT1 deficiency); Homo sapiens [Tardy 2009]
- malfunction (PPT1-deficient mouse (PPT1-/-) mimics the clinical symptoms and underlying pathology of infantile neuronal ceroid lipofuscinosis: Purkinje cell loss beginning at 3 months, which correlates with changes in rotarod performance, an early stage reactive gliosis and a primary pathology in astrocytes, including changes in S100beta and GLAST expression, a late stage granule cell loss, microglial activation, and demyelination. Neuronalglial interactions are the core pathology in the PPT1-/- cerebellum); Mus musculus [Macauley 2009]
- malfunction (enzyme deficiency causes alterations in the mitochondrial respiratory chain. Enzyme-deficient neurons are more sensitive to mitochondrial complex I inhibition by 1-methyl-4-phenylpyridinium and have significantly decreased sensitivity to chemical anoxia induced by the mitochondrial complex IV inhibitor sodium azide); Mus musculus [Meyer 2017]
- malfunction (first case of infantile neuronal ceroid lipofuscinosis in 37 month old Japanese boy diagnosed by enzyme activity deficiency of palmitoyl-protein thioesterase, displaying symptoms of severe deterioration beginning in his 14th month); Homo sapiens [Takano 2008]
- malfunction (neuronal ceroid lipofuscinoses-like signs caused by single nucleotide insertion in exon 8 (homozygous)); Canis lupus familiaris [Sanders 2010]
- malfunction (resistance to tumor necrosis factor-induced apoptosis in embryonic fibroblasts derived from Ppt1/Cln1-deficient mice but not from mice with a targeted deletion of Cln3 or Cln5 (murine models of ceroid lipofuscinosis)); Mus musculus [Tardy 2009]
- physiological function (Ppt1 plays a role in modulating the early stages of vesicle formation. There may be a connection between Ppt1 and bone morphogenetic protein signaling at the cellular level. Expression of wild-type Ppt1 in the adult visual system using GMR-Gal4 alters the external and internal organization of the adult retina. When co-expressed UAS-dynamin with Ppt1 there is a significant enhancement of the rough eye phenotype); Drosophila sp. (in: flies) [Saja 2010]
- physiological function (essential for proper neuronal cell fates and organization, ortholog to the human Batten disease palmitoyl protein thioesterase 1); Drosophila melanogaster [Chu-LaGraff 2010]
- physiological function (homozygous palmitoyl-protein thioesterase PPT1 knockout mice reproduce the known features of infantile neuronal ceroid lipofuscinosis, developing signs of motor dysfunction at 5 months of age and death by around 8 months. PPT1 knockout mice treated with purified recombinant PPT1 corresponding to 12 mg/kg or 180 U/kg for a 25 g mouse administered intravenously weekly either from birth or beginning at 8 weeks of age surprisingly well tolerate the treatment and neither anaphylaxis nor antibody formation is observed. In mice treated from birth, survival increases from 236 to 271 days and the onset of motor deterioration is similarly delayed. In mice treated beginning at 8 weeks, no increases in survival or motor performance are seen. Outside the central nervous system, substantial clearance of autofluorescent storage material in many tissues is observed. Macrophages in spleen, liver and intestine are especially markedly improved, as are acinar cells of the pancreas and tubular cells of the kidney); Mus musculus [Hu 2012]
- physiological function (mutations in palmitoyl-protein thioesterase Ppt1 genetically interact with temperature sensitive mutations in the Drosophila dynamin gene shibire, accelerating the paralytic behavior of shibire mutants at 27°C. Ppt1-deficient larvae show an increase in miniature excitatory junctional potentials and a significant depression of evoked excitatory junctional potentials in response to repetitive stimulation. In Ppt1-mutant larvae, there is a significant decrease in fluorescent endocytic tracer FM1-43 uptake at the mutant neuromuscular junction. Ppt1-deficient and Ppt1 point mutant larvae display defects in locomotion that are consistent with alterations in synaptic function); Drosophila melanogaster [Aby 2014]
- physiological function (role of PPT1 and, likely, protein depalmitoylation in the regulation of tumor necrosis factor-induced apoptosis); Mus musculus [Tardy 2009]
- physiological function (role of PPT1 and, likely, protein depalmitoylation in the regulation of tumor necrosis factor-induced apoptosis. PPT1 is involved in cell death triggered by death receptors but not receptor-independent cytotoxic agents. Expression of PPT1 cDNA in infantile neuronal ceroid lipofuscinosis cells restores the tumor necrosis factor sensitivity); Homo sapiens [Tardy 2009]
- physiological function (when injected intravenously into PPT1-deficient mice, the clearance of recombinant PPT1 from plasma is rapid, with a half-life of 10 min. Most of the injected dose is distributed to the kidney and liver and potentially corrective levels are also observed in heart, lung and spleen. Brain uptake is minimal. The enzyme is largely mannose 6-phosphorylated and takes up rapidly by PPT1-deficient immortalized lymphoblasts derived from infantile neuronal ceroid lipofuscinosis patients); Homo sapiens [Lu 2010]

References:
[Cho 1998] Cho, S.; Dawson, G. Enzymatic and molecular biological analysis of palmitoyl protein thioesterase deficiency in infantile neuronal ceroid lipofuscinosis (1998), J. Neurochem., 71, 323-329.
[Hellsten 1996] Hellsten, E.; Vesa, J.; Olkkonen, V.M.; Jalanko, A.; Peltonen, L. Human palmitoyl protein thioesterase: evidence for lysosomal targeting of the enzyme and disturbed cellular routing in infantile neuronal ceroid lipofuscinosis (1996), EMBO J., 15, 5240-5245.
[Vesa 1995] Vesa, J.; Hellsten, E.; Verkruyse, L.A.; Camp, L.A.; Rapola, J.; Santavuori, P.; Hofmann, S.L.; Peltonen, L. Mutations in the palmitoyl protein thioesterase gene causing infantile neuronal ceroid lipofuscinosis (1995), Nature, 376, 584-587.
[Schriner 1996] Schriner, J.E.; Yi, W.; Hofmann, S.L. cDNA and genomic cloning of human palmitoyl-protein thioesterase (PPT), the enzyme defective in infantile neuronal ceroid lipofuscinosis (1996), Genomics, 34, 317-4322.
[Verkruyse 1996] Verkruyse, L.A.; Hofmann, S.L. Lysosomal targeting of palmitoyl-protein thioesterase (1996), J. Biol. Chem., 271, 15831-15836.
[Camp 1995] Camp, L.A.; Hofmann, S.L. Assay and isolation of palmitoyl-protein thioesterase from bovine brain using palmitoylated H-Ras as substrate (1995), Methods Enzymol., 250, 336-347.
[Camp 1993] Camp, L.A.; Hofmann, S.L. Purification and properties of a palmitoyl-protein thioesterase that cleaves palmitate from H-Ras (1993), J. Biol. Chem., 268, 22566-22574.
[Slea 1996] Slea, D.E.; Sohar, I.; Lackland, H.; Majercak, J.; Lobel, P. Rat brain contains high levels of mannose-6-phosphorylated glycoproteins including enzymes and palmitoyl-protein thioesterase, an enzyme implicated in infantile neuronal lipofuscinosis (1996), J. Biol. Chem., 271, 19191-19198.
[Lu 1996] Lu, J.Y.; Verkruyse, L.A.; Hofmann, S.L. Lipid thioesters derived from acylated proteins accumulate in infantile neuronal ceroid lipofuscinosis: correction of the defect in lymphoblasts by recombinant palmitoyl-protein thioesterase (1996), Proc. Natl. Acad. Sci. USA, 93, 10046-10050.
[Michel 1997] Michel, J.B.; Michel, T. The role of palmitoyl-protein thioesterase in the palmitoylation of endothelial nitric oxide synthetase (1997), FEBS Lett., 405, 356-362.
[Meng 1998] Meng, L.; Sin, N.; Crews, C.M. The antiproliferative agent didemnin B uncompetitively inhibits palmitoyl protein thioesterase (1998), Biochemistry, 37, 10488-10492.
[Lu 2002] Lu, J.Y.; Verkruyse, L.A.; Hofmann, S.L. The effects of lysosomotropic agents on normal and INCL cells provide further evidence for the lysosomal nature of palmitoyl-protein thioesterase function (2002), Biochim. Biophys. Acta, 1583, 35-44.
[Lukacs 2003] Lukacs, Z.; Santavuori, P.; Keil, A.; Steinfeld, R.; Kohlschutter, A. Rapid and simple assay for the determination of tripeptidyl peptidase and palmitoyl protein thioesterase activities in dried blood spots (2003), Clin. Chem., 49, 509-512.
[Cho 2004] Cho, S.K.; Hofmann, S.L. pdf1, a palmitoyl protein thioesterase 1 ortholog in Schizosaccharomyces pombe: a yeast model of infantile Batten disease (2004), Eukaryot. Cell, 3, 302-310.
[Das 2001] Das, A.K.; Lu, J.Y.; Hofmann, S.L. Biochemical analysis of mutations in palmitoyl-protein thioesterase causing infantile and late-onset forms of neuronal ceroid lipofuscinosis (2001), Hum. Mol. Genet., 10, 1431-1439.
[Lehtovirta 2001] Lehtovirta, M.; Kyttala, A.; Eskelinen, E.L.; Hess, M.; Heinonen, O.; Jalanko, A. Palmitoyl protein thioesterase (PPT) localizes into synaptosomes and synaptic vesicles in neurons: implications for infantile neuronal ceroid lipofuscinosis (INCL) (2001), Hum. Mol. Genet., 10, 69-75.
[Waliany 2000] Waliany, S.; Das, A.K.; Gaben, A.; Wisniewski, K.E.; Hofmann, S.L. Identification of three novel mutations of the palmitoyl-protein thioesterase-1 (PPT1) gene in children with neuronal ceroid-lipofuscinosis (2000), Hum. Mutat., 15, 206-207.
[Salonen 2000] Salonen, T.; Jarvela, I.; Peltonen, L.; Jalanko, A. Detection of eight novel palmitoyl protein thioesterase (PPT) mutations underlying infantile neuronal ceroid lipofuscinosis (INCL;CLN1) (2000), Hum. Mutat., 15, 273-279.
[Calero 2003] Calero, G.; Gupta, P.; Nonato, M.C.; Tandel, S.; Biehl, E.R.; Hofmann, S.L.; Clardy, J. The crystal structure of palmitoyl protein thioesterase-2 (PPT2) reveals the basis for divergent substrate specificities of the two lysosomal thioesterases, PPT1 and PPT2 (2003), J. Biol. Chem., 278, 37957-37964.
[Ahtiainen 2003] Ahtiainen, L.; Van Diggelen, O.P.; Jalanko, A.; Kopra, O. Palmitoyl protein thioesterase 1 is targeted to the axons in neurons (2003), J. Comp. Neurol., 455, 368-377.
[Salonen 2001] Salonen, T.; Heinonen-Kopra, O.; Vesa, J.; Jalanko, A. Neuronal trafficking of palmitoyl protein thioesterase provides an excellent model to study the effects of different mutations which cause infantile neuronal ceroid lipofuscinocis (2001), Mol. Cell. Neurosci., 18, 131-140.
[Suopanki 1999a] Suopanki, J.; Tyynela, J.; Baumann, M.; Haltia, M. The expression of palmitoyl-protein thioesterase is developmentally regulated in neural tissues but not in nonneural tissues (1999), Mol. Genet. Metab., 66, 290-293.
[Suopanki 2002] Suopanki, J.; Lintunen, M.; Lahtinen, H.; Haltia, M.; Panula, P.; Baumann, M.; Tyynela, J. Status epilepticus induces changes in the expression and localization of endogenous palmitoyl-protein thioesterase 1 (2002), Neurobiol. Dis., 10, 247-257.
[Suopanki 1999b] Suopanki, J.; Tyynela, J.; Baumann, M.; Haltia, M. Palmitoyl-protein thioesterase, an enzyme implicated in neurodegeneration, is localized in neurons and is developmentally regulated in rat brain (1999), Neurosci. Lett., 265, 53-56.
[Bellizzi 2000] Bellizzi, J.J., 3rd; Widom, J.; Kemp, C.; Lu, J.Y.; Das, A.K.; Hofmann, S.L.; Clardy, J. The crystal structure of palmitoyl protein thioesterase 1 and the molecular basis of infantile neuronal ceroid lipofuscinosis (2000), Proc. Natl. Acad. Sci. USA, 97, 4573-4578.
[Kohan 2005] Kohan, R.; Noher de Halac, I.; Anzolini, V.T.; Cismondi, A.; Oller Ramirez, A.M.; Capra, A.P.; Dodelson de Kremer, R. Palmitoyl protein thioesterase 1 (PPT1) and tripeptidyl peptidase-I (TPP-I) are expressed in the human saliva. A reliable and non-invasive source for the diagnosis of infantile (CLN1) and late infantile (CLN2) neuronal ceroid lipofuscinoses (2005), Clin. Biochem., 38, 492-494.
[Zhang 2005] Zhang, Z.; Lee, Y.C.; Kim, S.J.; Choi, M.S.; Tsai, P.C.; Xu, Y.; Xiao, Y.J.; Zhang, P.; Heffer, A.; Mukherjee, A.B. Palmitoyl-protein thioesterase-1 deficiency mediates the activation of the unfolded protein response and neuronal apoptosis in INCL (2005), Hum. Mol. Genet., 15, 337-346.
[Porter 2005] Porter, M.Y.; Turmaine, M.; Mole, S.E. Identification and characterization of Caenorhabditis elegans palmitoyl protein thioesterase 1 (2005), J. Neurosci. Res., 79, 836-848.
[Lyly 2007] Lyly, A.; von Schantz, C.; Salonen, T.; Kopra, O.; Saarela, J.; Jauhiainen, M.; Kyttaelae, A.; Jalanko, A. Glycosylation, transport, and complex formation of palmitoyl protein thioesterase 1 (PPT1) - distinct characteristics in neurons (2007), BMC Cell Biol., 8, 22.
[Buff 2007] Buff, H.; Smith, A.C.; Korey, C.A. Genetic modifiers of Drosophila palmitoyl-protein thioesterase 1-induced degeneration (2007), Genetics, 176, 209-220.
[Bannan 2008] Bannan, B.A.; Van Etten, J.; Kohler, J.A.; Tsoi, Y.; Hansen, N.M.; Sigmon, S.; Fowler, E.; Buff, H.; Williams, T.S.; Ault, J.G.; Glaser, R.L.; Korey, C.A. The Drosophila protein palmitoylome: Characterizing palmitoyl-thioesterases and DHHC palmitoyl-transferases (2008), Fly, 2, 198-214.
[Kim 2008] Kim, S.J.; Zhang, Z.; Sarkar, C.; Tsai, P.C.; Lee, Y.C.; Dye, L.; Mukherjee, A.B. Palmitoyl protein thioesterase-1 deficiency impairs synaptic vesicle recycling at nerve terminals, contributing to neuropathology in humans and mice (2008), J. Clin. Invest., 118, 3075-3086.
[Hirano 2009] Hirano, T.; Kishi, M.; Sugimoto, H.; Taguchi, R.; Obinata, H.; Ohshima, N.; Tatei, K.; Izumi, T. Thioesterase activity and subcellular localization of acylprotein thioesterase 1/lysophospholipase 1 (2009), Biochim. Biophys. Acta, 1791, 797-805.
[Tardy 2009] Tardy, C.; Sabourdy, F.; Garcia, V.; Jalanko, A.; Therville, N.; Levade, T.; Andrieu-Abadie, N. Palmitoyl protein thioesterase 1 modulates tumor necrosis factor alpha-induced apoptosis (2009), Biochim. Biophys. Acta, 1793, 1250-1258.
[Takano 2008] Takano, K.; Shimono, M.; Shiota, N.; Kato, A.; Tomioka, S.; Oka, A.; Ohno, K.; Sathou, H. Infantile neuronal ceroid lipofuscinosis: The first reported case in Japan diagnosed by palmitoyl-protein thioesterase enzyme activity deficiency (2008), Brain Dev., 30, 370-373.
[Macauley 2009] Macauley, S.L.; Wozniak, D.F.; Kielar, C.; Tan, Y.; Cooper, J.D.; Sands, M.S. Cerebellar pathology and motor deficits in the palmitoyl protein thioesterase 1-deficient mouse (2009), Exp. Neurol., 217, 124-135.
[Lu 2010] Lu, J.Y.; Hu, J.; Hofmann, S.L. Human recombinant palmitoyl-protein thioesterase-1 (PPT1) for preclinical evaluation of enzyme replacement therapy for infantile neuronal ceroid lipofuscinosis (2010), Mol. Genet. Metab., 99, 374-378.
[Saja 2010] Saja, S.; Buff, H.; Smith, A.C.; Williams, T.S.; Korey, C.A. Identifying cellular pathways modulated by Drosophila palmitoyl-protein thioesterase 1 function (2010), Neurobiol. Dis., 40, 135-145.
[Sanders 2010] Sanders, D.N.; Farias, F.H.; Johnson, G.S.; Chiang, V.; Cook, J.R.; OBrien, D.P.; Hofmann, S.L.; Lu, J.Y.; Katz, M.L. A mutation in canine PPT1 causes early onset neuronal ceroid lipofuscinosis in a Dachshund (2010), Mol. Genet. Metab., 100, 349-356.
[Chu-LaGraff 2010] Chu-LaGraff, Q.; Blanchette, C.; OHern, P.; Denefrio, C. The Batten disease Palmitoyl Protein Thioesterase 1 gene regulates neural specification and axon connectivity during Drosophila embryonic development (2010), PLoS ONE, 5, e14402.
[Aby 2014] Aby, E.; Gumps, K.; Roth, A.; Sigmon, S.; Jenkins, S.E.; Kim, J.J.; Kramer, N.J.; Parfitt, K.D.; Korey, C.A. Mutations in palmitoyl-protein thioesterase 1 alter exocytosis and endocytosis at synapses in Drosophila larvae (2014), Fly, 7, 267-279.
[Hu 2012] Hu, J.; Lu, J.Y.; Wong, A.M.; Hynan, L.S.; Birnbaum, S.G.; Yilmaz, D.S.; Streit, B.M.; Lenartowicz, E.M.; Thompson, T.C.; Cooper, J.D.; Hofmann, S.L. Intravenous high-dose enzyme replacement therapy with recombinant palmitoyl-protein thioesterase reduces visceral lysosomal storage and modestly prolongs survival in a preclinical mouse model of infantile neuronal ceroid lipofuscinosis (2012), Mol. Genet. Metab., 107, 213-221.
[Liu 2014] Liu, Y.; Zhao, W.; Gu, G.; Lu, L.; Feng, J.; Guo, Q.; Ding, Z. Palmitoyl-protein thioesterase 1 (PPT1): an obesity-induced rat testicular marker of reduced fertility (2014), Mol. Reprod. Dev., 81, 55-65.
[Spinelli 2018] Spinelli, M.; Fusco, S.; Grassi, C. Nutrient-dependent changes of protein palmitoylation Impact on nuclear enzymes and regulation of gene expression (2018), Int. J. Mol. Sci., 19, E3820 .
[Scifo 2015] Scifo, E.; Szwajda, A.; Soliymani, R.; Pezzini, F.; Bianchi, M.; Dapkunas, A.; Debski, J.; Uusi-Rauva, K.; Dadlez, M.; Gingras, A.C.; Tyynelae, J.; Simonati, A.; Jalanko, A.; Baumann, M.H.; Lalowski, M. Proteomic analysis of the palmitoyl protein thioesterase 1 interactome in SH-SY5Y human neuroblastoma cells (2015), J. Proteomics, 123, 42-53 .
[Shyng 2017] Shyng, C.; Macauley, S.L.; Dearborn, J.T.; Sands, M.S. Widespread expression of a membrane-tethered version of the soluble lysosomal enzyme palmitoyl protein thioesterase-1 (2017), JIMD Rep., 36, 85-92 .
[Meyer 2017] Meyer, M.; Kovacs, A.D.; Pearce, D.A. Decreased sensitivity of palmitoyl protein thioesterase 1-deficient neurons to chemical anoxia (2017), Metab. Brain Dis., 32, 275-279 .
[Dearborn 2016] Dearborn, J.T.; Ramachandran, S.; Shyng, C.; Lu, J.Y.; Thornton, J.; Hofmann, S.L.; Sands, M.S. Histochemical localization of palmitoyl protein thioesterase-1 activity (2016), Mol. Genet. Metab., 117, 210-216 .
[Segal-Salto 2016] Segal-Salto, M.; Sapir, T.; Reiner, O. Reversible cysteine acylation regulates the activity of human Palmitoyl-Protein Thioesterase 1 (PPT1) (2016), PLoS ONE, 11, e0146466 .